Reaction: Sulfur donor (MNXM4111) + O-Phosphoseryl-tRNA(Cys) (MNXM733809) = L-Cysteinyl-tRNA(Cys) (MNXM729660) + phosphate (MNXM9)
Not balanced or not checked.
Compounds:
- Sulfur donor (MNXM4111; chebi:80867)
- O-Phosphoseryl-tRNA(Cys) (MNXM733809; seedM:cpd17286)
- L-Cysteinyl-tRNA(Cys) (MNXM729660; seedM:cpd12255)
- phosphate (MNXM9; chebi:43474), HO4P, charge -2, SMILES [H]OP(=O)([O-])[O-]

The same reaction in each source database:
- ModelSEED: O-Phosphoseryl-tRNA(Cys) + S-donor = Phosphate + L-Cysteinyl-tRNA(Cys)

Names: O-phospho-L-seryl-tRNACys:hydrogen sulfide 2-aminopropanoate transferase; O-phosphoseryl-tRNA(Cys):hydrogen-sulfide 2-amino-2-[tRNA(Cys)-carbonyl]ethyltransferase; O-phosphoseryl-tRNA(Cys):hydrogen-sulfide2-amino-2-[tRNA(Cys)-carbonyl]ethyltransferase; R08577; O-phospho-L-seryl-tRNA:Cys-tRNA synthase
EC numbers: 2.5.1.73 (O-phospho-L-seryl-tRNA:Cys-tRNA synthase)
Source identifiers: ModelSEED rxn14388
MetaNetX MNXR137919
